# Bitolterol (INN)
KEGG drug D07534

[Properties]
- Formula: C28H31NO5
- Exact mass: 461.2202
- Mol weight: 461.5494

[Efficacy]
- Bronchodilator, beta2-Adrenergic receptor agonist

[Targets]
- ADRB2

[Pathways of the targets]
- Calcium signaling pathway (hsa04020)
- cAMP signaling pathway (hsa04024)
- Neuroactive ligand-receptor interaction (hsa04080)

[Interactions]
- Drug interaction

[Class]
- Cardiovascular agent
- DG01456  Adrenergic receptor agonist
- DG01455  beta-Adrenergic receptor agonist
- DG01452  beta2-Adrenergic receptor agonist
- DG01951  Catecholamine adrenergic receptor agonist

[Classification]
- Anatomical Therapeutic Chemical (ATC) classification > R RESPIRATORY SYSTEM > R03 DRUGS FOR OBSTRUCTIVE AIRWAY DISEASES > R03A ADRENERGICS, INHALANTS > R03AC Selective beta-2-adrenoreceptor agonists > R03AC17 Bitolterol
- Drug groups > Cardiovascular agent > DG01456  Adrenergic receptor agonist > DG01455  beta-Adrenergic receptor agonist > DG01452  beta2-Adrenergic receptor agonist > DG01056  Bitolterol
- Drug groups > Cardiovascular agent > DG01951  Catecholamine adrenergic receptor agonist > DG01056  Bitolterol
- Target-based classification of drugs > G Protein-coupled receptors > Rhodopsin family > Adrenaline > ADRB2

[Comment]
- Phenethylamine derivative
- Same as: C06853
- ATC code: R03AC17
- Chemical structure group: DG01056

[Cross-references]
- CAS: 30392-40-6
- PubChem: 51091857
- ChEBI: 3133
- LigandBox: D07534
- NIKKAJI: J20.258D
